Curated chemical-gene interactions, Comparative Toxicogenomics Database
Organism: Homo sapiens

The compound results in decreased activity of protein:
- CYP2A13 (PMID 27567546)

Interactions in context:
- CYP1A1 protein affects the metabolism of and results in increased activity of the compound (PMID 11774366)
- the compound inhibits the reaction [[CYP2A13 protein results in increased metabolism of N'-nitrosonornicotine] which results in increased abundance of 4-hydroxy-1-(3-pyridyl)-1-butanone] (PMID 27567546)
- CYP2A6 protein affects the metabolism of and results in increased activity of the compound (PMID 11774366)
- CYP2A6 protein results in increased metabolism of the compound (PMID 12214673)
- CYP3A4 protein affects the metabolism of and results in increased activity of the compound (PMID 11774366)
- UGT1A4 protein results in increased glucuronidation of the compound (PMID 18238858)
- UGT2B10 protein results in increased glucuronidation of the compound (PMID 18238858)

Compound: N'-nitrosoanabasine (MeSH C010257)
